Imp4 (MGI:MGI:106572)
Organism: Mus musculus
Type: Gene Ontology causal activity model

Other statements:
- Imp4 (located in nucleolus) [sequence orthology: GO_REF:0000008]
- Imp4 (part of Mpp10 complex) [sequence orthology: GO_REF:0000008]
- Imp4 (part of preribosome) [sequence orthology: GO_REF:0000008]